Curated chemical-gene interactions, Comparative Toxicogenomics Database
Organism: Bos taurus

The compound results in decreased activity of protein:
- ACHE (PMID 17615116)

Compound: azamethiphos (MeSH C072763)
